Pathway figure: Distribution of common targets in the main signaling pathways
Paper: The molecular mechanisms through which psilocybin prevents suicide: evidence from network pharmacology and molecular docking analyses. Ying Zhang, et al. Transl Psychiatry. 2025;15(NA). PMC12170861, F4
Candidate Homo sapiens genes, from OCR of the figure and alias matching: DDC, DAO, CERK, PLN, CHAT, BCR, HRC, TRDN, PI3, MCU, TNC

Caption: A, B Network maps of the serotonergic synapse pathway (A) and the calcium signaling pathway (B). Red parks represent potential targets of psilocybin related to its ability to help prevent suicide
